Candidate Homo sapiens genes, from OCR of the figure and alias matching: VEGFA, VEGFB, VEGFC, VEGFD, PGF, FLT1, KDR, MAPK1, MAPK3, MAPK11, MAPK12, MAPK13, MAPK14, MAPK8, MAPK9, MAPK10, AKT1, AKT2, AKT3, PIK3CA, PIK3CB, PIK3CD, PIK3CG, PIK3R3, PIK3R4, PIK3R5, PIK3R6, PIK3R1, PIK3R2, EPHB2, ITK, SLC22A3

Caption: Non-angiogenic effects of the VEGF–VEGFR interaction in cancer cells. VEGF-mediated autocrine-paracrine loops directly influence and promote tumor cell survival, proliferation and invasion. VEGF(R): vascular endothelial growth factor (receptor); EMT: epithelial-mesenchymal transition; MAPK/ERK: Mitogen-activated protein kinase/extracellular signal-regulated kinase; PI3K/Akt: Phosphoinositide 3-kinase/Akt
Paper: Old Player-New Tricks: Non Angiogenic Effects of the VEGF/VEGFR Pathway in Cancer. Panagiotis Ntellas, et al. Cancers (Basel). 2020 Nov;12(11):3145. PMC7692709, F1
Pathway figure: Non-angiogenic effects of the VEGF–VEGFR interaction in cancer cells
